Tamoxifen Metabolism Pathway
Source: PathBank, through Pathway Commons. Organism: Homo sapiens.
The pairs below are inferred automatically from reactions and complexes. Any citations are for those, not for the pair itself.

Relations between its molecules:
- CYP2D6 catalyses a step that precedes the step catalysed by CYP3A4 [PMID 15155557, 15988119, 21606622, 21915887, 23850985, 28478157 and 4 more]; CYP3A5 [PMID 15155557, 15988119, 21606622, 21915887, 23850985, 29285606 and 2 more]; SULT1A1 [PMID 10623578, 11181495, 17279779, 26763401]; UGT1A10 [PMID 12920162, 15625333, 16595712, 21241245]; UGT1A4.
- CYP3A4 catalyses a step that precedes the step catalysed by CYP2D6 [PMID 24246759, 28478157, 31629065]; SULT1A1, UGT1A10.
- CYP3A5 catalyses a step that precedes the step catalysed by CYP2D6 [PMID 28478157, 31629065]; CYP3A4 [PMID 18191104, 26958860, 27485346, 28478157, 31629065, 34189909]; SULT1A1, UGT1A10.
- UDP-alpha-D-glucuronic acid is consumed under control of UGT1A10, UGT1A4.
- 3'-phospho-5'-adenylyl sulfate is consumed under control of SULT1A1 [PMID 11425650].
- tamoxifen is consumed under control of CYP2B6 [PMID 29285606]; CYP2D6 [PMID 14652237, 15632378, 15961252, 19189212, 20123649, 29285606]; CYP3A4 [PMID 20507880, 29285606]; CYP3A5 [PMID 15596297, 29285606]; FMO1, FMO3; UGT1A4 [PMID 15135306].
- afimoxifene is consumed under control of CYP3A4, CYP3A5 [PMID 29285606]; SULT1A1 [PMID 16517757, 30120701]; UGT1A4.
- N-Desmethyltamoxifen is consumed under control of CYP2D6, CYP3A4 [PMID 29285606].
- 4-Hydroxy-N-desmethyltamoxifen is consumed under control of SULT1A1 [PMID 30120701]; UGT1A10.
- UDP-alpha-D-glucuronic acid is used to produce 4-Hydroxytamoxifen-N-glucuronide, UDP, tamoxifen N-beta-D-glucosiduronic acid.
- 3'-phospho-5'-adenylyl sulfate is used to produce 4-Hydroxytamoxifen sulfate, Endoxifen sulfate, adenosine 3',5'-bismonophosphate.
- tamoxifen is used to produce N-Desmethyltamoxifen, UDP, afimoxifene, alpha-Hydroxytamoxifen, formaldehyde, tamoxifen N-beta-D-glucosiduronic acid, tamoxifen N-oxide.
- afimoxifene is used to produce 4-Hydroxy-N-desmethyltamoxifen, 4-Hydroxytamoxifen sulfate, 4-Hydroxytamoxifen-N-glucuronide, UDP, adenosine 3',5'-bismonophosphate, formaldehyde.
- alpha-Hydroxytamoxifen is used to produce Alpha-Hydroxy-tamoxifen-O-glucuronide.
- N-Desmethyltamoxifen is used to produce 4-Hydroxy-N-desmethyltamoxifen, N,N-Didesmethyltamoxifen, formaldehyde.
- 4-Hydroxy-N-desmethyltamoxifen is used to produce Endoxifen sulfate, Norendoxifen, UDP, adenosine 3',5'-bismonophosphate.
- CYP2D6 controls production of 4-Hydroxy-N-desmethyltamoxifen, afimoxifene.
- CYP3A4 controls production of formaldehyde [PMID 9586962]; 4-Hydroxy-N-desmethyltamoxifen, N,N-Didesmethyltamoxifen, N-Desmethyltamoxifen, alpha-Hydroxytamoxifen, tamoxifen N-oxide.
- CYP3A5 controls production of 4-Hydroxy-N-desmethyltamoxifen, N-Desmethyltamoxifen, formaldehyde.
- FMO1 controls production of tamoxifen N-oxide [PMID 15987777].
- FMO3 controls production of tamoxifen N-oxide.
- SULT1A1 controls production of 4-Hydroxytamoxifen sulfate, Endoxifen sulfate, adenosine 3',5'-bismonophosphate.
- UGT1A10 controls production of UDP [PMID 18052085, 19545173, 27556486].
- UGT1A4 controls production of UDP [PMID 1339448, 3082969, 4639028, 6654901, 6796486, 8027054 and 5 more]; 4-Hydroxytamoxifen-N-glucuronide; tamoxifen N-beta-D-glucosiduronic acid [PMID 12433823, 14570768, 15135306].
- UDP-alpha-D-glucuronic acid reacts with 4-Hydroxy-N-desmethyltamoxifen, afimoxifene, tamoxifen.
- 3'-phospho-5'-adenylyl sulfate reacts with 4-Hydroxy-N-desmethyltamoxifen, afimoxifene.

Genes (9): CYP2B6, CYP2D6, CYP3A4, CYP3A5, FMO1, FMO3, SULT1A1, UGT1A10, UGT1A4
Small molecules (18): 3'-phospho-5'-adenylyl sulfate; 4-Hydroxy-N-desmethyltamoxifen; 4-Hydroxytamoxifen sulfate; 4-Hydroxytamoxifen-N-glucuronide; Alpha-Hydroxy-tamoxifen-O-glucuronide; Endoxifen sulfate; N,N-Didesmethyltamoxifen; N-Desmethyltamoxifen; Norendoxifen; UDP; UDP-alpha-D-glucuronic acid; adenosine 3',5'-bismonophosphate; afimoxifene; alpha-Hydroxytamoxifen; formaldehyde; tamoxifen; tamoxifen N-beta-D-glucosiduronic acid; tamoxifen N-oxide